TDA6 (SGD:S000006361)
Organism: Saccharomyces cerevisiae S288C
Type: Gene Ontology causal activity model

Annotated activities:
- TDA6 has no recorded molecular function [no data found: GO_REF:0000015]
- TDA6 has no recorded biological process [no data found: GO_REF:0000015]
Other statements:
- TDA6 (located in cell periphery) [high throughput direct assay: PMID 26928762]
- TDA6 (located in fungal-type vacuole) [high throughput direct assay: PMID 26928762]